Organism: Halobacterium salinarum (strain ATCC 29341 / DSM 671 / R1)

Sub-pathway: FAD from FMN
Step 1 of 1: FAD synthase, gene ribL (OE_2139R), UniProt B0R450, EC 2.7.7.2
  FMN + ATP + H(+) = FAD + diphosphate [RHEA:17237]
  Cofactors: a divalent metal cation
  Function: Catalyzes the transfer of the AMP portion of ATP to flavin mononucleotide (FMN) to produce flavin adenine dinucleotide (FAD) coenzyme.
  Evidence for the pathway: by sequence model

Pathway: FAD biosynthesis (cofactor biosynthesis) in Halobacterium salinarum (strain ATCC 29341 / DSM 671 / R1).
